EC 3.4.24.B5: matrix metalloproteinase-15 (BRENDA)
Reaction: proteolytic degradation of proteins
Class: Hydrolases > Acting on peptide bonds (peptidases) > Metalloendopeptidases
Synonyms: M10.015, matrix metalloproteinase 15, membrane type 2 matrix metalloproteinase, membrane-type matrix metalloproteinase, membrane-type matrix metalloproteinase 2, membrane-type-1 matrix metalloproteinase, membrane-type-2 matrix metalloproteinase, membrane-type-3 matrix metalloproteinase, MMP-15, MMP15, MT MMP, MT-MMP 2, MT1 MMP, MT2 MMP, MT2-MMP, MT2MMP, MT3 MMP, MTMMP2, SMCP-2

Boeckmann, B.; Bairoch, A.; Apweiler, R.; Blatter, M.C.; Estreicher, A.; Gasteiger, E.; Martin M.J.; Michoud, K.; O'Donovan, C.; Phan, I.; Pilbout, S.; Schneider, M. The SWISS-PROT protein knowledgebase and its supplement TrEMBL (2003), Nucleic Acids Res., 31, 365-370.
Organisms: Homo sapiens, Mus musculus
Protein: MMP15 (P51511) (precursor) [Homo sapiens]; Mmp15 (O54732) (precursor) [Mus musculus]
Natural substrates and products: protein + H2O -> peptides [Homo sapiens, Mus musculus]
Names used: M10.015 (Merops-ID) [Homo sapiens, Mus musculus]; membrane-type matrix metalloproteinase 2 [Homo sapiens, Mus musculus]; membrane-type-2 matrix metalloproteinase [Homo sapiens, Mus musculus]; MMP-15 [Homo sapiens, Mus musculus]; MT-MMP 2 [Homo sapiens, Mus musculus]; MT2-MMP [Homo sapiens, Mus musculus]; MT2MMP [Homo sapiens, Mus musculus]; MTMMP2 [Homo sapiens, Mus musculus]; SMCP-2 [Homo sapiens]

Butler, G.S.; Will, H.; Atkinson, S.J.; Murphy, G. Membrane-type-2 matrix metalloproteinase can initiate the processing of progelatinase A and is regulated by the tissue inhibitors of metalloproteinases (1997), Eur. J. Biochem., 244, 653-657.
Organisms: Homo sapiens
Protein: membrane-type-2 matrix metalloprotease
Natural substrates and products: matrix metalloproteinase progelatinase A + H2O -> matrix metalloproteinase gelatinase A (substrate is activated by cleavage); protein + H2O -> peptides
Substrates and products: (7-methoxycoumarin-4-yl)acetyl-Pro-Leu-Gly-Leu-[3-(2,4-dinitrophenyl)-L-2,3-diaminopropionyl]-Ala-Arg-NH2 + H2O -> ? (synthetic fluorogenic substrate); progelatinase A + H2O -> gelatinase A + ? (substrate is activated by cleavage)
Inhibitors (-): no inhibition by tissue matrix metalloproteinase inhibitor TIMP-1; tissue matrix metalloproteinase inhibitor TIMP-2; tissue matrix metalloproteinase inhibitor TIMP-3
Localisation: membrane (on the cell surface)
pH optimum: 7.5 (assay at)
Temperature optimum: 37 °C (assay at)
Cloning: expression of the enzymes catalytic domain in Escherichia coli
Names used: M10.015 (Merops-ID); membrane-type-2 matrix metalloproteinase; MT2 MMP

Shofuda, K.I.; Moriyama, K.; Nishihashi, A.; Higashi, S.; Mizushima, H.; Yasumitsu, H.; Miki, K.; Sato, H.; Seiki, M.; Miyazaki, K. Role of tissue inhibitor of metalloproteinases-2 (TIMP-2) in regulation of pro-gelatinase A activation catalyzed by membrane-type matrix metalloproteinase-1 (MT1-MMP) in human cancer cells (1998), J. Biochem., 124, 462-470.
Organisms: Homo sapiens
Protein: membrane-type-1, -type-2 and -type-3 matrix metalloproteases
Natural substrates and products: protein + H2O -> peptides
Substrates and products: progelatinase A + H2O -> gelatinase A + ? (substrate is activated by cleavage)
Activators (+): 12-O-tetradecanoyl phorbol 13-acetate (activates enzyme expression); concanavalin A (regulatory role, activates enzyme expression and activity, effect is inhibited by matrix metalloproteinase inhibitor TIMP-2); tissue matrix metalloprotease inhibitor TIMP-2 (regulatory role, expression and protein levels in cancer cell lines are not corresponding, overview)
Inhibitors (-): matrix metalloproteinase inhibitor TIMP-2 (regulatory function, forms complex with the enzyme on the surface of cells)
Localisation: membrane (on the cell surface)
Source tissue: G-361 cell (cancer cell line, low expression of MT2 MMP); HeLa-S3 cell (cancer cell line, expressing the proform gelatinase A, concanavalin A induces MT2 MMP expression); HSC-3 cell (squamous carcinoma cell line, expresssion of MT2 MMP not MT1 MMP and MT3 MMP); HSC-4 cell (squamous carcinoma cell line, expresssion of MT2 MMP not MT1 MMP and MT3 MMP); HT-1080 cell (expresssion of MT2 MMP not MT1 MMP and MT3 MMP, cancer cell line, expressing the proform gelatinase A, concanavalin A supresses the expression of MT1 MMP); T-24 cell (cancer cell line, low expression of MT2 MMP); T-98G cell (cancer cell line, low expression of MT2 MMP); U-87MG cell (cancer cell line, low expression of MT2 MMP and expression of MT3 MMP)
Names used: M10.015 (Merops-ID); membrane-type-1 matrix metalloproteinase; membrane-type-2 matrix metalloproteinase; membrane-type-3 matrix metalloproteinase; MT1 MMP; MT2 MMP

Belkin, A.M.; Akimov, S.S.; Zaritskaya, L.S.; Ratnikov, B.I.; Deryugina, E.I.; Strongin, A.Y. Matrix-dependent proteolysis of surface transglutaminase by membrane-type metalloproteinase regulates cancer cell adhesion and locomotion (2001), J. Biol. Chem., 276, 18415-18422.
Organisms: Homo sapiens
Protein: MMP14 (P50281) (membrane-type-1, -type -2 and -type-3 matrix metalloproteases)
Natural substrates and products: cell surface tissue transglutaminase + H2O -> ? (regulation of cancer cell adhesion, degradation supresses specifically cell adhesion and migration on fibronectin, but stimulates migration of cells on collagen); protein + H2O -> peptides
Substrates and products: cell surface tissue transglutaminase + H2O -> 4 major and several minor cleavage products of cell surface tissue transglutaminase (at the leading edge of motile cancer cells, membrane-type-1, -type -2 and -type-3 matrix metalloproteases); progelatinase A + H2O -> gelatinase A + ? (substrate is activated by cleavage); protein + H2O -> peptides (enzyme is involved in breakdown of extracellular matrix)
Inhibitors (-): fibronectin (protects the cell surface tissue transglutaminase against degradation by MT1 MMP)
Localisation: membrane (on the cell surface)
Source tissue: HT-1080 cell (low expression level); U-251 cell (low expression level)
Subunits: x * 42000, MT1 MMP ectodomain, SDS-PAGE, x * 60000, MT1 MMP, active enzyme, SDS-PAGE
Molecular weight: 42000 Da (x * 42000, MT1 MMP ectodomain, SDS-PAGE, x * 60000, MT1 MMP, active enzyme, SDS-PAGE); 60000 Da (x * 42000, MT1 MMP ectodomain, SDS-PAGE, x * 60000, MT1 MMP, active enzyme, SDS-PAGE)
pH optimum: 7.5 (assay at)
Temperature optimum: 37 °C (assay at)
Cloning: functional expression of enzyme in HT1080 cells and U251 glioma cells, leading to enhanced levels of pro-matrix metalloprotease-2
Names used: M10.015 (Merops-ID); membrane-type matrix metalloproteinase; membrane-type-1 matrix metalloproteinase; membrane-type-2 matrix metalloproteinase; membrane-type-3 matrix metalloproteinase; MT MMP; MT1 MMP; MT2 MMP; MT3 MMP

Wallard, M.J.; Pennington, C.J.; Veerakumarasivam, A.; Burtt, G.; Mills, I.G.; Warren, A.; Leung, H.Y.; Murphy, G.; Edwards, D.R.; Neal, D.E.; Kelly, J.D. Comprehensive profiling and localisation of the matrix metalloproteinases in urothelial carcinoma (2006), Br. J. Cancer, 94, 569-577.
Organisms: Homo sapiens
Source tissue: bladder (high expression of MMP-15 in tumour samples); carcinoma cell; epithelial cell; stromal cell (in tumour tissues MMP-15 is expressed at a significantly higher level in stroma tissue when compared to tissue fromt the epithelially derived compartment); urothelium
Application: medicine (significant positive correlation between transcript expression and tumour grade for MMP-15)
Names used: MMP-15

Jones, L.E.; Humphreys, M.J.; Campbell, F.; Neoptolemos, J.P.; Boyd, M.T. Comprehensive analysis of matrix metalloproteinase and tissue inhibitor expression in pancreatic cancer: increased expression of matrix metalloproteinase-7 predicts poor survival (2004), Clin. Cancer Res., 10, 2832-2845.
Organisms: Homo sapiens
Source tissue: pancreatic cancer cell (MMP-15 expression is significantly lower in tumor tissue compared with normal tissue)
Names used: MMP-15

Abraham, R.; Schaefer, J.; Rothe, M.; Bange, J.; Knyazev, P.; Ullrich, A. Identification of MMP-15 as an anti-apoptotic factor in cancer cells (2005), J. Biol. Chem., 280, 34123-34132.
Organisms: Homo sapiens
Protein: MMP15 (P51511)
Source tissue: Calu-6 cell; HeLa-S3 cell (has highest MMP-15 expression of all cell lines); lung adenocarcinoma cell (overexpression of MMP-15 in human lung adenocarcinoma compared with normal lung); MCF-7 cell; MEL-JUSO cell (has lowest MMP-15 expression of all cell lines); PC-3 cell
Variants: knock-down of MMP-15 increases cell death rate
Cloning: cloned into pcDNA 3.1/myc-His and subcloned into pLXSN to yield myc-His-tagged MMP-15
Application: medicine (MMP-15 can protect cells of various cancer types from cell death in vitro, connects metastasis and apoptosis resistance by an unknown regulatory mechanism)
Names used: MMP-15

Toft-Hansen, H.; Nuttall, R.K.; Edwards, D.R.; Owens, T. Key metalloproteinases are expressed by specific cell types in experimental autoimmune encephalomyelitis (2004), J. Immunol., 173, 5209-5218.
Organisms: Mus musculus
Protein: female SJL/J mice and mice with adoptively transferred myelin basic protein-specific experimental autoimmune encephalomyelitis
Localisation: membrane
Source tissue: brain (trends in expression of MMP-15 is similar between brain and spinal cord samples); macrophage (small expression); marrow cell (MMP-15 is expressed at a significantly higher level by myeloid cells than by T cells); microglia (MMP-15 is mainly expressed by resting microglia, and this is reduced 15fold in experimental autoimmune encephalomyelitis); T-cell; spinal cord (MMP-15 message is down-regulated 5.5fold in experimental autoimmune encephalomyelitis)
Application: medicine (MMP-15 is downregulated in experimental autoimmune encephalomyelitis, expression of MMP-15 correlates with disease course)
Names used: MMP-15

Morrison, C.J.; Overall, C.M. TIMP independence of matrix metalloproteinase (MMP)-2 activation by membrane type 2 (MT2)-MMP is determined by contributions of both the MT2-MMP catalytic and hemopexin C domains (2006), J. Biol. Chem., 281, 26528-26539.
Organisms: Homo sapiens
Substrates and products: pro-form of matrix metalloproteinase 2 + H2O -> active form of matrix metalloproteinase 2 (MMP-2 hemopexin carboxyl domain-dependent activation process); Type I collagen + H2O -> ? (weak collagenase activity)
Activators (+): Collagen (enhances MMP-2 activation by MT2-MMP); TIMPs 1-4 and claudin-5 do not enhance MMP-2 activation by MT2-MMP
Inhibitors (-): TIMP-2 (inhibitory above 10 nM)
Molecular weight: 31400 Da (recombinant form of the MT2-MMP hemopexin C domain with linker); 66000 Da (fully active enzyme, SDS-PAGE)
Cloning: expressed in Escherichia coli and in Timp2-/- skin fibroblasts
Purification: Ni2+-chelate column chromatography, CM-Sepharose column chromatography, and Q Sepharose column cromatography
Names used: membrane type 2 matrix metalloproteinase; MMP-15; MT2-MMP

Kaituu-Lino, T.J.; Palmer, K.; Tuohey, L.; Ye, L.; Tong, S. MMP-15 is upregulated in preeclampsia, but does not cleave endoglin to produce soluble endoglin (2012), PLoS ONE, 7, e39864.
Organisms: Homo sapiens
Protein: MMP15 (P51511)
Natural substrates and products: the enzyme does not cleave endoglin
Expression: up-regulated (the enzyme is significantly up-regulated in placentas from severe early-onset preeclamptic pregnancies compared to gestationally matched preterm controls)
Source tissue: BeWo cell; HUVEC cell; placenta; syncytiotrophoblast
Names used: MMP-15

Ogiwara, K.; Takahashi, T. Nuclear progestin receptor phosphorylation by Cdk9 is required for the expression of Mmp15, a protease indispensable for ovulation in Medaka (2019), Cells, 8, 215 .
Organisms: Oryzias latipes
Protein: mmp15b (H2MKS4)
Metals and ions: Zn2+ (a zinc-dependent endopeptidase)
Function: malfunction (inhibition of follicle ovulation, by the inhibitors roscovitine or CDK9-inhibitor II, is accompanied by the suppression of Mmp15 expression in the follicle. In follicles treated with the inhibitors, the formation of the phosphorylated nuclear progestin receptor (Pgr) is inhibited. Roscovitine treatment causes a reduction in the binding of Pgr to the promoter region of gene mmp15); physiological function (nuclear progestin receptor phosphorylation by Cdk9 is required for the expression of Mmp15, a protease indispensable for ovulation in Medaka. The enzyme MMP-15 is involved in follicle layer extracellular matrix hydrolysis)
Expression: down-regulated (inhibition of follicle ovulation, by the inhibitors roscovitine or CDK9-inhibitor II, is accompanied by the suppression of Mmp15 expression in the follicle. Roscovitine treatment of follicles inhibits Pgr binding to the mmp15 promoter region); after phosphorylation (by CDK9 and cyclin 1), Pgr becomes a functional transcription factor for mmp15 gene expression; up-regulated (Mmp15 is an luteinizing hormone (LH)-inducible enzyme)
Localisation: extracellular matrix; membrane
Source tissue: follicle layer (of the ovarian follicles); MMP-15 enzyme expression analysis, overview; ovarian follicle; ovary
Cloning: gene mmp15, reverse transcription and real-time PCR expression analysis
Names used: membrane type 2-Mmp; MMP15; Mt2-mmp/Mmp15

Feinberg, T.Y.; Rowe, R.G.; Saunders, T.L.; Weiss, S.J. Functional roles of MMP14 and MMP15 in early postnatal mammary gland development (2016), Development, 143, 3956-3968 .
Organisms: Mus musculus
Protein: Mmp15 (O54732)
Function: metabolism (branching morphogenesis is thought to depend on the mobilization of the membrane-anchored matrix metalloproteinases MMP14 (MT1-MMP) and MMP15 (MT2-MMP), which drive epithelial cell invasion by remodeling the extracellular matrix and triggering associated signaling cascades. Different roles played by MMP14 or MMP15 in the mammary gland epithelial compartment and in development of mammary gland, overview. Whereas MMP14 promotes white fat-associated adipogenesis in the developing mammary gland, MMP15 serves as an endogenous suppressor of beige/brown fat production); physiological function (metalloproteinase MMP15 (MT2-MMP) drives epithelial cell invasion by remodeling the extracellular matrix and triggering associated signaling cascades. It plays a role in mammary gland development. Transcriptome profiling reveals a key role for MMP14 and MMP15 in regulating mammary gland adipocyte differentiation. MMP15 differentially controls the formation of thermogenic brown fat. Neonatal mammary gland branching proceeds in the absence of MMP15, early mammary epithelial branching is Mmp15 independent)
Localisation: extracellular matrix; membrane (membrane-anchored)
Source tissue: adipocyte; adipocyte (of mammary gland); brown fat; epithelial cell; mammary gland; mammary gland (MMP15 transcriptome profiling, overview)
Variants: MMP15 enzyme knockout in mammary gland epithelial cells
Names used: MMP15; MT2-MMP

Majali-Martinez, A.; Velicky, P.; Pollheimer, J.; Knoefler, M.; Yung, H.W.; Burton, G.J.; Tabrizi-Wizsy, N.G.; Lang, U.; Hiden, U.; Desoye, G.; Dieber-Rotheneder, M. Endothelin-1 down-regulates matrix metalloproteinase 14 and 15 expression in human first trimester trophoblasts via endothelin receptor type B (2017), Hum. Reprod., 32, 46-54 .
Organisms: Homo sapiens
Protein: MMP15 (P51511)
Metals and ions: Zn2+ (a zinc-dependent endopeptidase)
Function: metabolism (MMP14 and MMP15 are involved in trophoblast invasion)
Expression: down-regulated (endothelin-1 (ET-1) downregulates matrix metalloproteinase 15 expression in human first trimester trophoblasts via endothelin receptor type B (ETRB). ET-1 downregulates MMP15 mRNA and protein levels. TNF-alpha enhances ET-1-mediated MMP15 downregulation in primary trophoblasts)
Source tissue: placenta; trophoblast (primary human trophoblasts from 50 first trimester placentas (gestational week 7-12), high MMP115 expression)
Cloning: gene MMP15, quantitative RT-PCR enzyme expression analysis
Names used: matrix metalloproteinase 15; MMP15

BRENDA reference 754240
Organisms: Homo sapiens
Protein: MMP15 (P51511)
Metals and ions: Zn2+ (a zinc-dependent endopeptidase)
Function: physiological function (enzyme MMP15 mainly play roles in extracellular matrix disassembly)
Localisation: extracellular matrix
Source tissue: blood (peripheral); bone marrow; carcinoma cell (MMP15 is highly expressed in multiple cancers. MMP15 is highly expressed in esophageal carcinoma and lung carcinoma); esophageal cancer cell; HL-60 cell; lung cancer cell; MMP15 is highly expressed both in bone marrow and peripheral blood in collected acute myeloid leukemia (AML) samples compared with healthy individuals; myeloid leukemia cell (MMP15 is overexpressed in acute myeloid leukemia (AML) patients); NB-4 cell; THP-1 cell
Cloning: gene MMP15, quantitative expression analysis
Application: diagnostics (potential role of MMP15 in the prognosis of acute myeloid leukemia (AML). MMP7 and MMP15 expression is associated with various clinicopathological characteristics in AML, but MMP7 or MMP15 expression signature are not independent prognostic factors in AML as compared with risk stratifications)
Names used: MMP15